Vascular smooth muscle
Organism: Homo sapiens
Source: UniProt tissue, tissue

Members (5):
- CACNA1C, ECSCR, LPXN, MCAM, SIRT4